Candidate Homo sapiens genes, from OCR of the figure and alias matching: IL1B, GSK3B, TXNIP, NLRP3
Candidate Mus musculus genes, from OCR of the figure and alias matching: oh, Och, xn, Gsk3b, Txnip, Nlrp3

Caption: Scheme summarizing the protective effects of Xn on LPS-induced acute lung injury via activation of the AMPK/GSK3β-Nrf2 axis. Xanthohumol (Xn) treatment effectively protected LPS-induced acute lung injury against oxidative stress and inflammation damage which is largely dependent on upregulation of the Nrf2-mediated anti-oxidant pathway via activation of AMPK/GSK3β, thereby suppressing LPS-activated Txnip/NLRP3 inflammasome and NF-κB signaling pathway.
Paper: Xanthohumol ameliorates lipopolysaccharide (LPS)-induced acute lung injury via induction of AMPK/GSK3β-Nrf2 signal axis. Hongming Lv, et al. Redox Biol. 2017 Aug;12:311-324. PMC5345976, F10
Pathway figure: Scheme summarizing the protective effects of Xn on LPS-induced acute lung injury via activation of the AMPK/GSK3Beta-Nrf2 axis
